Organism: Homo sapiens

Receptors in cell-cell communication lists:
LGR4 (Leucine-rich repeat-containing G protein-coupled receptor 4): listed by Baccin 2019 (via LIANA), CellPhoneDB (via LIANA), CellPhoneDB v5, CellTalkDB, Cellinker (via LIANA), ConnectomeDB2025, EMBRACE (via LIANA), Guide to Pharmacology (via LIANA), ICELLNET v2, LIANA consensus, LRdb, NicheNet v1, NicheNet v2, OmniPath ligrecextra, Ramilowski 2015, connectomeDB2020, iTALK; Signaling by R-spondin; ligand-receptor; Wnt pathway; secreted ligand; literature supported; stimulation; PMID 24532711, 21693646, 21727895, 29769720, 29752411, 24050775, 25504990
LGR5 (Leucine-rich repeat-containing G protein-coupled receptor 5): listed by Baccin 2019 (via LIANA), CellPhoneDB (via LIANA), CellPhoneDB v5, CellTalkDB, Cellinker (via LIANA), ConnectomeDB2025, EMBRACE (via LIANA), Guide to Pharmacology (via LIANA), ICELLNET v2, LIANA consensus, LRdb, NicheNet v1, NicheNet v2, OmniPath ligrecextra, Ramilowski 2015, connectomeDB2020, iTALK; Signaling by R-spondin; ligand-receptor; Wnt pathway; secreted ligand; literature supported; stimulation; PMID 24532711, 21693646, 21727895, 29769720
LGR6 (Leucine-rich repeat-containing G protein-coupled receptor 6): listed by Baccin 2019 (via LIANA), CellPhoneDB (via LIANA), CellPhoneDB v5, CellTalkDB, Cellinker (via LIANA), ConnectomeDB2025, EMBRACE (via LIANA), Guide to Pharmacology (via LIANA), ICELLNET v2, LIANA consensus, LRdb, NicheNet v1, NicheNet v2, OmniPath ligrecextra, Ramilowski 2015, connectomeDB2020, iTALK; Signaling by R-spondin; ligand-receptor; Wnt pathway; secreted ligand; inferred from the human pair; literature supported; stimulation; PMID 24532711, 21727895, 21693646, 29769720
ZNRF3 (E3 ubiquitin-protein ligase ZNRF3): listed by CellCall (via LIANA), CellTalkDB, Cellinker (via LIANA), ConnectomeDB2025, LIANA consensus, connectomeDB2020; secreted ligand; PMID 26123262, 29769720
RNF43 (E3 ubiquitin-protein ligase RNF43): listed by CellCall (via LIANA), Cellinker (via LIANA), LIANA consensus, NicheNet v2, connectomeDB2020; secreted ligand; PMID 29769720
SDC4 (Syndecan-4): listed by NicheNet v1, NicheNet v2; predicted
FZD4 (Frizzled-4): listed by NicheNet v2
JMJD6 (Bifunctional arginine demethylase and lysyl-hydroxylase JMJD6): listed by NicheNet v1; predicted
WNT1 (Proto-oncogene Wnt-1): listed by OmniPath ligrecextra; stimulation; PMID 17976036
WNT10A (Protein Wnt-10a): listed by OmniPath ligrecextra; stimulation
WNT10B (Protein Wnt-10b): listed by OmniPath ligrecextra; stimulation
WNT16 (Protein Wnt-16): listed by OmniPath ligrecextra; stimulation
WNT2 (Protein Wnt-2): listed by OmniPath ligrecextra; stimulation
WNT2B (Protein Wnt-2b): listed by OmniPath ligrecextra; stimulation
WNT3 (Proto-oncogene Wnt-3): listed by OmniPath ligrecextra; stimulation
WNT3A (Protein Wnt-3a): listed by OmniPath ligrecextra; stimulation
WNT4 (Protein Wnt-4): listed by OmniPath ligrecextra; stimulation
WNT6 (Protein Wnt-6): listed by OmniPath ligrecextra; stimulation
WNT7A (Protein Wnt-7a): listed by OmniPath ligrecextra; stimulation
WNT7B (Protein Wnt-7b): listed by OmniPath ligrecextra; stimulation
WNT8A (Protein Wnt-8a): listed by OmniPath ligrecextra; stimulation
WNT8B (Protein Wnt-8b): listed by OmniPath ligrecextra; stimulation
WNT9A (Protein Wnt-9a): listed by OmniPath ligrecextra; stimulation
WNT9B (Protein Wnt-9b): listed by OmniPath ligrecextra; stimulation

Ligand: RSPO2
Protein name: R-spondin-2